huascopeptin biosynthetic gene cluster from Streptomyces huasconensis (MIBiG BGC0002074)

Organism: Streptomyces huasconensis (NCBI taxon 1854574)
Biosynthetic class: ribosomal, unmodified (peptidases hptB2)
Locus: MK636692.1. Evidence linking the locus to the compound: Gene expression correlated with compound production
Annotation: completeness complete, quality questionable.

Compounds
huascopeptin: C65H87N17O19, 1410.6429 Da; SMILES CC(C)C[C@H](NC(=O)CNC(=O)[C@H](CC(N)=O)NC(=O)[C@H](CCCCN)NC(=O)[C@H](CO)NC(=O)[C@@H]1CC(=O)NCC(=O)N[C@@H](CC2=CC=C(O)C=C2)C(=O)NCC(=O)N[C@@H](CC(N)=O)C(=O)N[C@@H](C)C(=O)N[C@@H](CC2=CNC3=CC=CC=C23)C(=O)N1)C(=O)N[C@@H](CC1=CC=CC=C1)C(=O)O; structure evidence: NMR; Mass spectrometry; database ids npatlas:NPA032097

The huascopeptin is a 13-residue class II lasso peptide containing the first Gly1-Asp7 macrolactam ring. This lasso peptide was isolated from Streptomyces huasconensis HST28 from Salar de Huasco, Atacama Desert, Chile and it represents the smallest macrocycle opening isolated to date with 22 atoms (One less than the xanthomonins).

Genes, in cluster order
hptA (QCY49166.1; 44 aa, + strand): lasso peptide precursor. role: precursor biosynthesis
hptC (QCY49167.1; 613 aa, + strand): lasso peptide cyclase. role: precursor biosynthesis; domains Asn_synthase
hptB1 (QCY49168.1; 86 aa, + strand): RiPP recognition element. role: precursor biosynthesis; domains Stand_Alone_Lasso_RRE, Lasso_Fused_RRE, PF05402
hptB2 (QCY49169.1; 134 aa, + strand): lasso peptide protease. role: precursor biosynthesis; domains PF13471

References: doi:10.1021/acs.joc.9b02231